Pathway: protein glycosylation
Organism: Betula pendula (European white birch) (Betula verrucosa)

Class: Protein modification

Member: Dolichyl-diphosphooligosaccharide--protein glycosyltransferase subunit DAD1, gene DAD1, UniProt Q9M3T9
  Location: Endoplasmic reticulum membrane; Multi-pass membrane protein
  Function: Subunit of the oligosaccharyl transferase (OST) complex that catalyzes the initial transfer of a defined glycan (Glc(3)Man(9)GlcNAc(2) in eukaryotes) from the lipid carrier dolichol-pyrophosphate to an asparagine residue within an Asn-Xaa-Ser/Thr consensus motif in nascent polypeptide chains, the first step in protein N-glycosylation. N-glycosylation occurs cotranslationally and the complex associates with the Sec61 complex at the channel-forming translocon complex that mediates protein translocation across the endoplasmic reticulum (ER). All subunits are required for a maximal enzyme activity.
